RAPGEF1 (Rap guanine nucleotide exchange factor (GEF) 1)
Signalling relations curated in SPIKE. Organism: Homo sapiens.

- Member of: GEFs (family)
- Upstream: MYC inhibits (-) RAPGEF1 by transcription regulation. MYC putative target genes [Zeller 2006, PMID 17093053]
- Upstream: CRK activates (+) RAPGEF1. Extracted automatically from Kegg XML filespath:hsa04510
- Upstream: ABL1 activates (+) RAPGEF1 by phosphorylation [Colicelli 2010, PMID 20841568] [ 0, PMID 20581864]
- Interacts with: ABL1 [PMID 17474147]; SHC1 [PMID 9110989]; SRC [PMID 17474147]; GRB2 [PMID 8621483]; NCK1 [PMID 17474147]; CRKL [PMID 8943292]; NEDD9 [PMID 9497377]; PIK3R1 [PMID 17474147]; CRK [PMID 8621483, 8943292]; FYN [PMID 17474147]